Atrazine degradation in Sarocladium sp

Class: Xenobiotic degradation

Sub-pathway: biuret from cyanurate
Step 1 of 1: Cyanuric acid amidohydrolase, UniProt U3N9N6, EC 3.5.2.15
  cyanurate + H2O = 1-carboxybiuret + H(+) [RHEA:70363] PMID:24039269
  Regulation: Inhibited by barbituric acid.
  Evidence for the pathway: by sequence model
